4alpha,10beta-diacetoxy-2alpha-benzoyloxy-5beta,20-epoxytax-11-en-1beta,7beta,9alpha,13alpha-tetraol,2-oxoglutarate:oxygen 9-oxidoreductase
KEGG reaction R13843

Equation:
4alpha,10beta-Diacetoxy-2alpha-benzoyloxy-5beta,20-epoxytax-11-en-1beta,7beta,9alpha,13alpha-tetraol + 2-Oxoglutarate + Oxygen <=> Baccatin III + Succinate + CO2 + H2O

Substrate-product pairs:
  Baccatin III / 4alpha,10beta-Diacetoxy-2alpha-benzoyloxy-5beta,20-epoxytax-11-en-1beta,7beta,9alpha,13alpha-tetraol (RC00261)

References:
  Liang F et al. Complete biosynthesis and production of paclitaxel in a plant host. Nat Chem Biol (2026) PMID:43073321
